New Insights on Mast Cell Activation via the High Affinity Receptor for IgE
New Insights on Mast Cell Activation via the High Affinity Receptor for IgE. Juan Rivera, et al. Adv Immunol. ;98:85-120. PMC2761150, F3

Mast cell function in its physiological environment is affected by “extrinsic S1P” generated by cells other than mast cells (right side, dashed lines with arrows), and “intrinsic S1P” (S1P generated by stimulated mast cells; left side blue arrows). Crosslinking of the FcεRI by IgE/antigen in mast cells results in the rapid activation and translocation of SphK to the plasma membrane and the generation of S1P. This is mediated by the Src kinases Lyn and Fyn. Fyn is required for SphK1 and SphK2 activation, whereas Lyn is required for the early phase of activity and membrane translocation (left panel). Fyn-dependent Gab2/PI3K activation, followed by PLD activation is required for SphK1 stimulation, while a not yet determined Fyn-dependent but Gab2-independent pathway is needed for full SphK2 activation. Our recent studies implicate SphK2, and not SphK1, in the influx of calcium following IgE receptor independently of IP3 generation, and thus affecting mast cell functions. S1P is secreted by activated mast cells to the extracellular media independently of their degranulation via an ATP binding cassette (ABC) transporter (). Furthermore, S1P is able to rapidly bind and activate its receptors S1P1 and S1P2 on the plasma membrane. S1P1 induces cytoskeletal rearrangements leading to the movement of mast cells towards an antigen gradient, while transactivation of S1P2 enhances the degranulation response. Mast cell secreted S1P can also promote inflammation by activating and recruiting other immune cells involved in allergic and inflammatory responses. Mast cell granules are illustrated as blue circles, and the process of degranulation as granules in contact with the plasma membrane emptying their content (smaller pink and blue dots). Mast cells may be affected by changes in circulating S1P by different mechanisms. It is possible that changes in S1P in the circulation affect the priming of S1P2 in mast cells, which are found in close proximity to blood vessels, enhancing degranulation upon cell activation. Increases or decreases in extrinsic S1P levels might also induce the differentiation of mast cell precursors towards a more or less responsive phenotype, respectively. Constant exposure to higher or lower levels of S1P might also indirectly influence mast cell differentiation or function via mediators derived from other immune or non-immune cells that respond to the fluctuation in S1P levels.
